MNXR158395: Galactoside 2-Alpha-L-Fucosyltransferase

Reaction: (Gal)4 (Glc)1 (GlcNAc)3 (LFuc)2 (Cer)1 + GDP = Monofucosyllactoisooctaosylceramide + GDP-L-fucose
Not balanced or not checked.

The same reaction in each source database:
- BiGG HMR_0909 (Galactoside 2-Alpha-L-Fucosyltransferase): GDP C10H12N5O11P2 + (Gal)4 (Glc)1 (GlcNAc)3 (LFuc)2 (Cer)1 = GDP-L-fucose + Monofucosyllactoisooctaosylceramide
